salicylate + ATP + H(+) = 2-hydroxybenzoyl-5'-AMP + diphosphate
Rhea reaction RHEA:46704

Left side:
- salicylate: CHEBI:30762; formula C7H5O3, charge -1; SMILES O=C([O-])c1ccccc1O
- ATP [ATP(4−)]: CHEBI:30616; formula C10H12N5O13P3, charge -4; SMILES Nc1ncnc2c1ncn2[C@@H]1O[C@H](COP(=O)([O-])OP(=O)([O-])OP(=O)([O-])[O-])[C@@H](O)[C@H]1O
- H(+) [hydron]: CHEBI:15378; formula H, charge 1; SMILES [H+]
Right side:
- 2-hydroxybenzoyl-5'-AMP [2-hydroxybenzoyl-AMP(1−)]: CHEBI:86458; formula C17H17N5O9P, charge -1; SMILES Nc1ncnc2c1ncn2[C@@H]1O[C@H](COP(=O)([O-])OC(=O)c2ccccc2O)[C@@H](O)[C@H]1O
- diphosphate [diphosphate(3−)]: CHEBI:33019; formula HO7P2, charge -3; SMILES O=P([O-])([O-])OP(=O)([O-])O
Reaction SMILES (left to right): O=C([O-])C1=C(O)C=CC=C1.NC1=NC=NC2=C1N=CN2[C@@H]1O[C@H](COP(=O)([O-])OP(=O)([O-])OP(=O)([O-])[O-])[C@@H](O)[C@H]1O.[H+]>>NC1=NC=NC2=C1/N=C\N2[C@@H]1O[C@H](COP(=O)([O-])OC(=O)C2=C(O)C=CC=C2)[C@@H](O)[C@H]1O.O=P([O-])([O-])OP(=O)([O-])O
Status: approved, chemically balanced.
Cross-references: MetaCyc RXN-11113; KEGG R12640
Comment: RHEA:46704 part of RHEA:61648 RHEA:46704 part of RHEA:61668
Specific form of: a carboxylate + ATP + H(+) = an acyl-AMP + diphosphate (RHEA:56896)

Enzymes curated in Swiss-Prot (1 proteins, 1 organisms):
- Mycobacterium tuberculosis (strain ATCC 25618 / H37Rv): mbtA, Salicyl-AMP ligase / salicyl-S-ArCP synthetase (P71716; experimental; PMID:17181146, PMID:9831524)

Literature: PMID:9831524, PMID:10555976, PMID:17346033, PMID:15006746
